Mir26a-1 (MGI:MGI:2676900)
GO-CAM causal activity model. Organism: Mus musculus.

Annotated activities:
- Mir26a-1 acts causally upstream of or within miRNA-mediated post-transcriptional gene silencing (input Cdk6) [direct assay: PMID 22210897]
- Mir26a-1 acts causally upstream of or within response to bacterium [expression pattern: PMID 24205035]
- Mir26a-1 acts causally upstream of or within long-term synaptic potentiation [expression pattern: PMID 25858512]
- Mir26a-1 acts causally upstream of or within cellular response to mechanical stimulus [direct assay: PMID 25959411]
- Mir26a-1 acts causally upstream of or within negative regulation of G1/S transition of mitotic cell cycle [direct assay: PMID 22210897]
- Mir26a-1 acts causally upstream of or within negative regulation of protein phosphorylation (input Rb1) [direct assay: PMID 22210897]
- Mir26a-1 acts causally upstream of or within embryo implantation [direct assay: PMID 18556655]
- Mir26a-1 acts causally upstream of or within miRNA-mediated post-transcriptional gene silencing (input Ccne1) [direct assay: PMID 22210897]
- Mir26a-1 acts causally upstream of or within cellular response to lipopolysaccharide [direct assay: PMID 18762567]
- Mir26a-1 acts causally upstream of or within response to wounding [expression pattern: PMID 24205035]
Other statements:
- Mir26a-1 (located in extracellular exosome) [direct assay: PMID 24205035]
- Mir26a-1 (part of RISC complex) [direct assay: PMID 24205035]